Curated chemical-gene interactions, Comparative Toxicogenomics Database
Organism: Homo sapiens

The compound results in decreased expression of protein:
- BIRC5, CTNNB1 (PMID 19067737)
- CCND1, MYC (PMID 14749129)

The compound results in increased cleavage of protein:
- PARP1 (PMID 19067737)

Interactions in context:
- the compound inhibits the reaction [CTNNB1 protein binds to APC protein] (PMID 14749129)
- the compound inhibits the reaction [CTNNB1 protein binds to TCF4 protein] (PMID 14749129)

Effects on cell and tissue processes:
- the compound results in increased cell death, in Myeloid Cells, Cell Line, Tumor (PMID 19067737)
- the compound results in increased cell death, in HL-60 Cells (PMID 19067737)
- the compound results in increased cell death, in Myeloid Cells, Tumor Cells, Cultured (PMID 19067737)
- the compound results in decreased cellular metabolic process, in Myeloid Cells, Cell Line, Tumor (PMID 19067737)
- the compound results in decreased cellular metabolic process, in HL-60 Cells (PMID 19067737)
- the compound results in decreased cellular metabolic process, in Myeloid Cells, Tumor Cells, Cultured (PMID 19067737)
- the compound results in decreased cellular metabolic process, in HCT116 Cells (PMID 14749129)
- the compound results in decreased cellular metabolic process, in HT29 Cells (PMID 14749129)
- the compound results in decreased cellular metabolic process, in PC-3 Cells (PMID 14749129)
- the compound results in decreased cellular metabolic process, in Prostate, Cell Line, Tumor (PMID 14749129)
- the compound results in increased cellular response to DNA damage stimulus, in Myeloid Cells, Cell Line, Tumor (PMID 19067737)
- the compound results in increased cellular response to DNA damage stimulus, in HL-60 Cells (PMID 19067737)
- the compound results in increased cellular response to DNA damage stimulus, in Myeloid Cells, Tumor Cells, Cultured (PMID 19067737)
- the compound results in increased cysteine-type endopeptidase activity, in HL-60 Cells (PMID 19067737)
- the compound results in increased cysteine-type endopeptidase activity, in Myeloid Cells, Tumor Cells, Cultured (PMID 19067737)

Compound: CGP049090 (MeSH C538948)
